Dimethylallyl diphosphate biosynthesis in Lysinibacillus sphaericus (strain C3-41)

Class: Isoprenoid biosynthesis

Sub-pathway: dimethylallyl diphosphate from (2E)-4-hydroxy-3-methylbutenyl diphosphate
Step 1 of 1: 4-hydroxy-3-methylbut-2-enyl diphosphate reductase, gene ispH (Bsph_3685), UniProt B1HTG5, EC 1.17.7.4
  isopentenyl diphosphate + 2 oxidized [2Fe-2S]-[ferredoxin] + H2O = (2E)-4-hydroxy-3-methylbut-2-enyl diphosphate + 2 reduced [2Fe-2S]-[ferredoxin] + 2 H(+) [RHEA:24488]
  dimethylallyl diphosphate + 2 oxidized [2Fe-2S]-[ferredoxin] + H2O = (2E)-4-hydroxy-3-methylbut-2-enyl diphosphate + 2 reduced [2Fe-2S]-[ferredoxin] + 2 H(+) [RHEA:24825]
  Cofactors: [4Fe-4S] cluster
  Evidence for the pathway: by sequence model
